heptanoyl-CoA (cpd35246) in ModelSEED biochemistry

formula C28H44N7O17P3S, charge -4, mass 875.674; SMILES CCCCCCC(=O)SCCNC(=O)CCNC(=O)[C@H](O)C(C)(C)COP(=O)([O-])OP(=O)([O-])OC[C@H]1O[C@@H](n2cnc3c(N)ncnc32)[C@H](O)[C@@H]1OP(=O)([O-])[O-]; InChIKey CHVYGJMBUXUTSX-SVHODSNWSA-J

Synonyms: enanthyl-CoA(4-); heptanoyl-coenzyme A(4-)

MetaCyc CPD-14432; ChEBI 78811

Formed in:
- ATP + CoA + HPA <=> PPi + AMP + heptanoyl-CoA (rxn51853)
Consumed in:
- 22 NADPH + 32 H+ + 5 Malonyl-CoA + heptanoyl-CoA => 11 H2O + 22 NADP + 10 CoA + 10 CO2 + 4,8,12,16,20-pentamethylheptacosanoyl-CoA (rxn45026)
- H+ + Malonyl-acyl-carrierprotein- + heptanoyl-CoA <=> CoA + CO2 + 3-oxononanoyl-[ACP] (rxn51517)
- O2 + heptanoyl-CoA => H2O2 + (2E)-heptenoyl-CoA (rxn56046)
- heptanoyl-CoA + L-seryl-[protein] <=> CoA + O-heptanoyl-L-seryl-[protein] (rxn56503)